Organism: Mus musculus
Source: miRTarBase
Content: experimentally tested microRNA to target interactions; genes are those of the organism named

Repressed targets with strong evidence (1):
- Runx2 (runt related transcription factor 2): Luciferase reporter assay, qRT-PCR; PMID 28163186

Weak evidence from HITS-CLIP, PMID 19536157 (3):
- Tdrd1 (tudor domain containing 1)
- Diaph2 (diaphanous related formin 2)
- Adgra1 (adhesion G protein-coupled receptor A1)

Weak evidence from HITS-CLIP, PMID 21258322 (17):
- Bsn (bassoon)
- Nacc2 (nucleus accumbens associated 2, BEN and BTB (POZ) domain containing)
- Zfp963 (zinc finger protein 963)
- Paxbp1 (PAX3 and PAX7 binding protein 1)
- Ss18l1 (SS18, nBAF chromatin remodeling complex subunit like 1)
- Unc5c (unc-5 netrin receptor C)
- Lhfpl4 (lipoma HMGIC fusion partner-like protein 4)
- Tacr2 (tachykinin receptor 2)
- Fbxl14 (F-box and leucine-rich repeat protein 14)
- Dph6 (diphthamine biosynthesis 6)
- Mkrn2os (makorin, ring finger protein 2, opposite strand)
- Sass6 (SAS-6 centriolar assembly protein)
- Slc16a10 (solute carrier family 16 (monocarboxylic acid transporters), member 10)
- Bpifc (BPI fold containing family C)
- Padi2 (peptidyl arginine deiminase, type II)
- Adamts4 (ADAM metallopeptidase with thrombospondin type 1 motif 4)
- Mef2a (myocyte enhancer factor 2A)

Weak evidence from HITS-CLIP, PMID 23142080 (9):
Abi3bp, Arid2, Chek1, Ehf, Evi2b, Mtfr2, Myt1l, Rbm47, Wdr89

Weak evidence from HITS-CLIP, PMID 23597149 (8):
Fbxl17, Tas1r3, E2f1, Oas3, Acot11, Stxbp6, Tbc1d13, Ly96

Weak evidence from HITS-CLIP, PMID 25083871 (146):
1110059G10Rik, A630001G21Rik, Ado, AI429214, Akap7, Alg6, Arhgef33, Arl15, Arl8a, Atf7, Atp8b1, B3gnt2, Bub1, Ca5b, Camsap2, Casp8, Casz1, Ccdc138, Ccdc169, Ccna2, Ccpg1, Cd28, Cdk19, Chic1, Csrnp3,
Cxcl5, Cysltr1, Dcdc2a, Dennd4a, Ephb3, Erich1, Etfbkmt, Fbxo45, Fech, Fzd3, Gabra2, Gfod1, Glra2, Golt1a, Gprasp3, Gramd1c, Gstt3, Gtpbp2, Haus2, Hecw1, Htt, Iars2, Ikzf5, Il15ra, Il3,
Ints12, Iws1, Loxl3, Lrrc71, Lrrc75b, Mapk1, Mbd4, Mfsd2b, Mindy2, Mtf1, Nceh1, Nectin4, Neu4, Nfkbia, Nln, Nrf1, Nxpe3, Ogdh, Oip5, Pcnx4, Pcsk5, Pdxk, Pgm2l1, Pias1, Pik3ca,
Pira1, Pira2, Pitpnb, Piwil2, Plag1, Plxna1, Pofut1, Ppm1k, Prkca, Prkcd, Prl5a1, Ptdss1, Ptpro, Ptprr, Rad51d, Rai1, Rasa2, Rasal2, Rassf5, Rbbp5, Rbbp9, Rbm41, Rsad1, Satb2, Scn2a,
Serpinb10, Sipa1l1, Slc16a9, Slc1a7, Slc22a15, Slc28a3, Slc35g1, Slc7a11, Slc8a1, Snx27, Sort1, Spry1, Srgap3, Stard8, Stat1, Strbp, Synj2bp, Tbc1d24, Tctn3, Tet3, Tigd5, Tmem161b, Tmem167, Tmem200a, Tmem236,
Tnrc6b, Tpte, Trhr, Trp53rkb, Tsc22d3, Tspan12, Ttc7, Twist2, Txlnb, Uqcc4, Uty, Wbp4, Wfdc12, Ybey, Ythdc2, Zbtb39, Zfp446, Zfp462, Zfp608, Zfp874b, Zfp941

microRNA: mmu-miR-467g
